ath-miR167a-5p
Arabidopsis thaliana, miRTarBase

Repressed targets (1):
- ARF8, auxin response factor 8: 5'RACE (Functional MTI (Weak)), PMID 12586064
